ALOX15: innate immunity interactions
Curated in InnateDB. Organism: Homo sapiens.

ALOX15 physically associates with PEBP1 and RAF1 (physical association). anti bait coimmunoprecipitation, bronchial epithelial cell, PMID 21831839
PEBP1 physically associates with ALOX15 (physical association). anti bait coimmunoprecipitation, bronchial epithelial cell, PMID 21831839